MNXR190320: 15-cis-phytoene:acceptor oxidoreductase (3,4-didehydrolycopene-forming)

Reaction: 5 AH2 + all-trans-3,4-didehydrolycopene = 15-cis-phytoene + 5 A
Not balanced or not checked.
Compounds:
- AH2 (MNXM1102421; seedM:cpd11610)
- all-trans-3,4-didehydrolycopene (MNXM2500; chebi:62474), C40H54, charge 0, SMILES CC(C)=C/C=C/C(C)=C/C=C/C(C)=C/C=C/C(C)=C/C=C/C=C(C)/C=C/C=C(C)/C=C/C=C(\C)CCC=C(C)C
- 15-cis-phytoene (MNXM1370262; chebi:27787), C40H64, charge 0, SMILES CC(C)=CCC/C(C)=C/CC/C(C)=C/CC/C(C)=C/C=C\C=C(/C)CC/C=C(\C)CC/C=C(\C)CCC=C(C)C
- A (MNXM35; chebi:13193), H4*, charge 0, SMILES [H][*]([H])([H])[H]
EC numbers: 1.3.99.30 (phytoene desaturase (3,4-didehydrolycopene-forming))

The same reaction in each source database:
- ModelSEED rxn16549 (15-cis-phytoene:acceptor oxidoreductase (3,4-didehydrolycopene-forming); R09703): 15-cis-Phytoene + 5 A = 5 AH2 + 3,4-Dehydrolycopene
